Reaction: Lipopolysaccharide core Pputida [side 1] + H(+) [side 2] + ADP [side 2] + phosphate [side 2] = Lipopolysaccharide core Pputida [side 2] + ATP [side 2] + H2O [side 2]
Mass and charge balanced. Transport between compartments.
Compounds:
- Lipopolysaccharide core Pputida (MNXM1093315; biggM:lpscore_kt)
- H(+) (MNXM1; mnx:PROTON), H, charge 1, SMILES [H+]
- ADP (MNXM40333; chebi:456216), C10H12N5O10P2, charge -3, SMILES NC1=NC=NC2=C1N=CN2[C@@H]1O[C@H](COP(=O)([O-])OP(=O)([O-])[O-])[C@@H](O)[C@H]1O
- phosphate (MNXM9; chebi:43474), HO4P, charge -2, SMILES [H]OP(=O)([O-])[O-]
- ATP (MNXM3; chebi:30616), C10H12N5O13P3, charge -4, SMILES NC1=NC=NC2=C1N=CN2[C@@H]1O[C@H](COP(=O)([O-])OP(=O)([O-])OP(=O)([O-])[O-])[C@@H](O)[C@H]1O
- H2O (WATER; mnx:WATER), H2O, charge 0, SMILES [H]O[H]

The same reaction in each source database:
- BiGG: ADP C10H12N5O10P2 [cytosol] + H+ [cytosol] + Phosphate [cytosol] + Lipopolysaccharide core  Pputida [periplasm] = ATP C10H12N5O13P3 [cytosol] + H2O H2O [cytosol] + Lipopolysaccharide core  Pputida [cytosol]

Names: Core oligosaccharide lipid A transport via ABC system periplasm

Source identifiers: BiGG COLIPAabcpp_kt
MetaNetX MNXR155324
